Curated chemical-gene interactions, Comparative Toxicogenomics Database (part 8 of 14)
Organism: Mus musculus

- [Tetrachlorodibenzodioxin co-treated with the compound] results in increased expression of LAMA5 mRNA (PMID 17942748)
- [Tetrachlorodibenzodioxin co-treated with the compound] results in increased expression of LAMB2 mRNA (PMID 17942748)
- [Tetrachlorodibenzodioxin co-treated with the compound] results in increased expression of LAMC2 mRNA (PMID 17942748)
- [Tetrachlorodibenzodioxin co-treated with the compound] results in increased expression of LANCL1 mRNA (PMID 17942748)
- [Tetrachlorodibenzodioxin co-treated with the compound] results in increased expression of LASP1 mRNA (PMID 17942748)
- [Tetrachlorodibenzodioxin co-treated with the compound] results in increased expression of LAT mRNA (PMID 17942748)
- [Tetrachlorodibenzodioxin co-treated with the compound] results in increased expression of LBR mRNA (PMID 17942748)
- [Tetrachlorodibenzodioxin co-treated with the compound] results in increased expression of LCE1A2 mRNA (PMID 17942748)
- [Tetrachlorodibenzodioxin co-treated with the compound] results in increased expression of LCE1D mRNA (PMID 17942748)
- [Tetrachlorodibenzodioxin co-treated with the compound] results in increased expression of LCN2 mRNA (PMID 17942748)
- [Tetrachlorodibenzodioxin co-treated with the compound] results in increased expression of LDB1 mRNA (PMID 17942748)
- [Tetrachlorodibenzodioxin co-treated with the compound] results in increased expression of LDHA mRNA (PMID 17942748)
- [Tetrachlorodibenzodioxin co-treated with the compound] results in increased expression of LEF1 mRNA (PMID 17942748)
- [Tetrachlorodibenzodioxin co-treated with the compound] results in increased expression of LENG1 mRNA (PMID 17942748)
- [Tetrachlorodibenzodioxin co-treated with the compound] results in increased expression of LEPR mRNA (PMID 17942748)
- [Tetrachlorodibenzodioxin co-treated with the compound] results in increased expression of LETM1 mRNA (PMID 17942748)
- [Tetrachlorodibenzodioxin co-treated with the compound] results in increased expression of LGALS1 mRNA (PMID 17942748)
- [Tetrachlorodibenzodioxin co-treated with the compound] results in increased expression of LHFPL2 mRNA (PMID 17942748)
- [Tetrachlorodibenzodioxin co-treated with the compound] results in increased expression of LIAS mRNA (PMID 17942748)
- [Tetrachlorodibenzodioxin co-treated with the compound] results in increased expression of LIFR mRNA (PMID 17942748)
- [Tetrachlorodibenzodioxin co-treated with the compound] results in increased expression of LIG1 mRNA (PMID 17942748)
- [Tetrachlorodibenzodioxin co-treated with the compound] results in increased expression of LIG3 mRNA (PMID 17942748)
- [Tetrachlorodibenzodioxin co-treated with the compound] results in increased expression of LIMK1 mRNA (PMID 17942748)
- [Tetrachlorodibenzodioxin co-treated with the compound] results in increased expression of LIN7B mRNA (PMID 17942748)
- [Tetrachlorodibenzodioxin co-treated with the compound] results in increased expression of LITAF mRNA (PMID 17942748)
- [Tetrachlorodibenzodioxin co-treated with the compound] results in increased expression of LIX1 mRNA (PMID 17942748)
- [Tetrachlorodibenzodioxin co-treated with the compound] results in increased expression of LMAN1L mRNA (PMID 17942748)
- [Tetrachlorodibenzodioxin co-treated with the compound] results in increased expression of LMAN2 mRNA (PMID 17942748)
- [Tetrachlorodibenzodioxin co-treated with the compound] results in increased expression of LMCD1 mRNA (PMID 17942748)
- [Tetrachlorodibenzodioxin co-treated with the compound] results in increased expression of LMLN mRNA (PMID 17942748)
- [Tetrachlorodibenzodioxin co-treated with the compound] results in increased expression of LMNA mRNA (PMID 17942748)
- [Tetrachlorodibenzodioxin co-treated with the compound] results in increased expression of LMNB2 mRNA (PMID 17942748)
- [Tetrachlorodibenzodioxin co-treated with the compound] results in increased expression of LMO4 mRNA (PMID 17942748)
- [Tetrachlorodibenzodioxin co-treated with the compound] results in increased expression of LMOD1 mRNA (PMID 17942748)
- [Tetrachlorodibenzodioxin co-treated with the compound] results in increased expression of LNK mRNA (PMID 17942748)
- [Tetrachlorodibenzodioxin co-treated with the compound] results in increased expression of LONP1 mRNA (PMID 17942748)
- [Tetrachlorodibenzodioxin co-treated with the compound] results in decreased expression of LOX mRNA (PMID 17942748)
- [Tetrachlorodibenzodioxin co-treated with the compound] results in increased expression of LOXL1 mRNA (PMID 17942748)
- [Tetrachlorodibenzodioxin co-treated with the compound] results in increased expression of LOXL3 mRNA (PMID 17942748)
- [Tetrachlorodibenzodioxin co-treated with the compound] results in increased expression of LPGAT1 mRNA (PMID 17942748)
- [Tetrachlorodibenzodioxin co-treated with the compound] results in increased expression of LPL mRNA (PMID 17942748)
- [Tetrachlorodibenzodioxin co-treated with the compound] results in increased expression of LPP mRNA (PMID 17942748)
- [Tetrachlorodibenzodioxin co-treated with the compound] results in increased expression of LPXN mRNA (PMID 17942748)
- [Tetrachlorodibenzodioxin co-treated with the compound] results in increased expression of LRCH4 mRNA (PMID 17942748)
- [Tetrachlorodibenzodioxin co-treated with the compound] results in increased expression of LRG1 mRNA (PMID 17942748)
- [Tetrachlorodibenzodioxin co-treated with the compound] results in increased expression of LRIG1 mRNA (PMID 17942748)
- [Tetrachlorodibenzodioxin co-treated with the compound] results in increased expression of LRP1B mRNA (PMID 17942748)
- [Tetrachlorodibenzodioxin co-treated with the compound] results in increased expression of LRPPRC mRNA (PMID 17942748)
- [Tetrachlorodibenzodioxin co-treated with the compound] results in increased expression of LRRC27 mRNA (PMID 17942748)
- [Tetrachlorodibenzodioxin co-treated with the compound] results in increased expression of LRRFIP1 mRNA (PMID 17942748)
- [Tetrachlorodibenzodioxin co-treated with the compound] results in increased expression of LRRFIP2 mRNA (PMID 17942748)
- [Tetrachlorodibenzodioxin co-treated with the compound] results in increased expression of LSM10 mRNA (PMID 17942748)
- [Tetrachlorodibenzodioxin co-treated with the compound] results in increased expression of LSM4 mRNA (PMID 17942748)
- [Tetrachlorodibenzodioxin co-treated with the compound] results in increased expression of LTB mRNA (PMID 17942748)
- [Tetrachlorodibenzodioxin co-treated with the compound] results in increased expression of LTBP4 mRNA (PMID 17942748)
- [Tetrachlorodibenzodioxin co-treated with the compound] results in increased expression of LTF mRNA (PMID 17942748)
- [Tetrachlorodibenzodioxin co-treated with the compound] results in increased expression of LTO1 mRNA (PMID 17942748)
- [Tetrachlorodibenzodioxin co-treated with the compound] results in increased expression of LUM mRNA (PMID 17942748)
- [Tetrachlorodibenzodioxin co-treated with the compound] results in increased expression of LXN mRNA (PMID 17942748)
- [Tetrachlorodibenzodioxin co-treated with the compound] results in increased expression of LY6A mRNA (PMID 17942748)
- [Tetrachlorodibenzodioxin co-treated with the compound] results in increased expression of LY6E mRNA (PMID 17942748)
- [Tetrachlorodibenzodioxin co-treated with the compound] results in increased expression of LY6G6C mRNA (PMID 17942748)
- [Tetrachlorodibenzodioxin co-treated with the compound] results in increased expression of LYAR mRNA (PMID 17942748)
- [Tetrachlorodibenzodioxin co-treated with the compound] results in increased expression of LYNX1 mRNA (PMID 17942748)
- [Tetrachlorodibenzodioxin co-treated with the compound] results in increased expression of LYPD1 mRNA (PMID 17942748)
- [Tetrachlorodibenzodioxin co-treated with the compound] results in increased expression of LYPLA2 mRNA (PMID 17942748)
- [Tetrachlorodibenzodioxin co-treated with the compound] results in increased expression of LYPLAL1 mRNA (PMID 17942748)
- [Tetrachlorodibenzodioxin co-treated with the compound] results in decreased expression of LYZ2 mRNA (PMID 17942748)
- [Tetrachlorodibenzodioxin co-treated with the compound] results in increased expression of LYZL1 mRNA (PMID 17942748)
- [Tetrachlorodibenzodioxin co-treated with the compound] results in increased expression of LYZL4 mRNA (PMID 17942748)
- [Tetrachlorodibenzodioxin co-treated with the compound] results in increased expression of LZIC mRNA (PMID 17942748)
- [Tetrachlorodibenzodioxin co-treated with the compound] results in increased expression of LZTR1 mRNA (PMID 17942748)
- [Tetrachlorodibenzodioxin co-treated with the compound] results in increased expression of LZTS2 mRNA (PMID 17942748)
- [Tetrachlorodibenzodioxin co-treated with the compound] results in increased expression of M6PR mRNA (PMID 17942748)
- [Tetrachlorodibenzodioxin co-treated with the compound] results in increased expression of MACF1 mRNA (PMID 17942748)
- [Tetrachlorodibenzodioxin co-treated with the compound] results in decreased expression of MACROH2A1 mRNA (PMID 17942748)
- [Tetrachlorodibenzodioxin co-treated with the compound] results in increased expression of MAD1L1 mRNA (PMID 17942748)
- [Tetrachlorodibenzodioxin co-treated with the compound] results in increased expression of MAD2L2 mRNA (PMID 17942748)
- [Tetrachlorodibenzodioxin co-treated with the compound] results in increased expression of MAEA mRNA (PMID 17942748)
- [Tetrachlorodibenzodioxin co-treated with the compound] results in increased expression of MAFG mRNA (PMID 17942748)
- [Tetrachlorodibenzodioxin co-treated with the compound] results in increased expression of MAG mRNA (PMID 17942748)
- [Tetrachlorodibenzodioxin co-treated with the compound] results in increased expression of MAGED1 mRNA (PMID 17942748)
- [Tetrachlorodibenzodioxin co-treated with the compound] results in increased expression of MAGOH mRNA (PMID 17942748)
- [Tetrachlorodibenzodioxin co-treated with the compound] results in increased expression of MAK mRNA (PMID 17942748)
- [Ibuprofen co-treated with hydroxyibuprofen co-treated with Diclofenac co-treated with the compound] results in decreased expression of MALSU1 mRNA (PMID 37844793)
- [Tetrachlorodibenzodioxin co-treated with the compound] results in increased expression of MAN1A2 mRNA (PMID 17942748)
- [Tetrachlorodibenzodioxin co-treated with the compound] results in increased expression of MANBAL mRNA (PMID 17942748)
- Fulvestrant inhibits the reaction [the compound results in increased expression of MANF mRNA] (PMID 16467188)
- [Tetrachlorodibenzodioxin co-treated with the compound] results in increased expression of MANF mRNA (PMID 17942748)
- [Tetrachlorodibenzodioxin co-treated with the compound] results in increased expression of MAOB mRNA (PMID 17942748)
- [Tetrachlorodibenzodioxin co-treated with the compound] results in increased expression of MAP1LC3A mRNA (PMID 17942748)
- [Tetrachlorodibenzodioxin co-treated with the compound] results in decreased expression of MAP1LC3B mRNA (PMID 17942748)
- [Tetrachlorodibenzodioxin co-treated with the compound] results in increased expression of MAP2K2 mRNA (PMID 17942748)
- [Tetrachlorodibenzodioxin co-treated with the compound] results in increased expression of MAP2K7 mRNA (PMID 17942748)
- [Tetrachlorodibenzodioxin co-treated with the compound] results in increased expression of MAP3K10 mRNA (PMID 17942748)
- [Tetrachlorodibenzodioxin co-treated with the compound] results in increased expression of MAP3K8 mRNA (PMID 17942748)
- [Tetrachlorodibenzodioxin co-treated with the compound] results in increased expression of MAP4 mRNA (PMID 17942748)
- [Tetrachlorodibenzodioxin co-treated with the compound] results in increased expression of MAP4K1 mRNA (PMID 17942748)
- [Tetrachlorodibenzodioxin co-treated with the compound] results in increased expression of MAPK1 mRNA (PMID 17942748)
- [Tetrachlorodibenzodioxin co-treated with the compound] results in increased expression of MAPK7 mRNA (PMID 17942748)
- [Tetrachlorodibenzodioxin co-treated with the compound] results in increased expression of MAPK8IP3 mRNA (PMID 17942748)
- [Tetrachlorodibenzodioxin co-treated with the compound] results in increased expression of MAPKAPK2 mRNA (PMID 17942748)
- [Tetrachlorodibenzodioxin co-treated with the compound] results in increased expression of MAPT mRNA (PMID 17942748)
- [Tetrachlorodibenzodioxin co-treated with the compound] results in increased expression of MARCHF5 mRNA (PMID 17942748)
- [Tetrachlorodibenzodioxin co-treated with the compound] results in decreased expression of MARCKS mRNA (PMID 17942748)
- [Tetrachlorodibenzodioxin co-treated with the compound] results in increased expression of MARCO mRNA (PMID 17942748)
- [Tetrachlorodibenzodioxin co-treated with the compound] results in increased expression of MARK1 mRNA (PMID 17942748)
- [Tetrachlorodibenzodioxin co-treated with the compound] results in increased expression of MARK2 mRNA (PMID 17942748)
- [Tetrachlorodibenzodioxin co-treated with the compound] results in increased expression of MARK3 mRNA (PMID 17942748)
- [Tetrachlorodibenzodioxin co-treated with the compound] results in increased expression of MAST1 mRNA (PMID 17942748)
- [Tetrachlorodibenzodioxin co-treated with the compound] results in increased expression of MATK mRNA (PMID 17942748)
- [Tetrachlorodibenzodioxin co-treated with the compound] results in decreased expression of MATN2 mRNA (PMID 17942748)
- [Tetrachlorodibenzodioxin co-treated with the compound] results in increased expression of MATR3 mRNA (PMID 17942748)
- [Tetrachlorodibenzodioxin co-treated with the compound] results in decreased expression of MB mRNA (PMID 17942748)
- [Tetrachlorodibenzodioxin co-treated with the compound] results in increased expression of MBD1 mRNA (PMID 17942748)
- [Tetrachlorodibenzodioxin co-treated with the compound] results in increased expression of MBD3 mRNA (PMID 17942748)
- [Tetrachlorodibenzodioxin co-treated with the compound] results in increased expression of MBL1 mRNA (PMID 17942748)
- [Tetrachlorodibenzodioxin co-treated with the compound] results in increased expression of MBNL2 mRNA (PMID 17942748)
- [Tetrachlorodibenzodioxin co-treated with the compound] results in increased expression of MBOAT2 mRNA (PMID 17942748)
- [Tetrachlorodibenzodioxin co-treated with the compound] results in increased expression of MBTD1 mRNA (PMID 17942748)
- [Tetrachlorodibenzodioxin co-treated with the compound] results in increased expression of MC2R mRNA (PMID 17942748)
- [Tetrachlorodibenzodioxin co-treated with the compound] results in increased expression of MCCC2 mRNA (PMID 17942748)
- [Tetrachlorodibenzodioxin co-treated with the compound] results in increased expression of MCM2 mRNA (PMID 17942748)
- [Tetrachlorodibenzodioxin co-treated with the compound] results in increased expression of MCM3AP mRNA (PMID 17942748)
- [Tetrachlorodibenzodioxin co-treated with the compound] results in increased expression of MCM6 mRNA (PMID 17942748)
- [Tetrachlorodibenzodioxin co-treated with the compound] results in increased expression of MCM7 mRNA (PMID 17942748)
- [Tetrachlorodibenzodioxin co-treated with the compound] results in increased expression of MCPT8 mRNA (PMID 17942748)
- [Tetrachlorodibenzodioxin co-treated with the compound] results in increased expression of MDH1B mRNA (PMID 17942748)
- [Tetrachlorodibenzodioxin co-treated with the compound] results in increased expression of MDH2 mRNA (PMID 17942748)
- [Tetrachlorodibenzodioxin co-treated with the compound] results in increased expression of MDK mRNA (PMID 17942748)
- [Tetrachlorodibenzodioxin co-treated with the compound] results in increased expression of MDM2 mRNA (PMID 17942748)
- [Tetrachlorodibenzodioxin co-treated with the compound] results in increased expression of MDN1 mRNA (PMID 17942748)
- [Tetrachlorodibenzodioxin co-treated with the compound] results in increased expression of ME2 mRNA (PMID 17942748)
- [Tetrachlorodibenzodioxin co-treated with the compound] results in increased expression of ME3 mRNA (PMID 17942748)
- [Tetrachlorodibenzodioxin co-treated with the compound] results in decreased expression of MEA1 mRNA (PMID 17942748)
- [Tetrachlorodibenzodioxin co-treated with the compound] results in increased expression of MECR mRNA (PMID 17942748)
- [Tetrachlorodibenzodioxin co-treated with the compound] results in increased expression of MED13 mRNA (PMID 17942748)
- [Tetrachlorodibenzodioxin co-treated with the compound] results in increased expression of MED25 mRNA (PMID 17942748)
- [Tetrachlorodibenzodioxin co-treated with the compound] results in increased expression of MED28 mRNA (PMID 17942748)
- [Tetrachlorodibenzodioxin co-treated with the compound] results in increased expression of MED4 mRNA (PMID 17942748)
- [Tetrachlorodibenzodioxin co-treated with the compound] results in increased expression of MEG3 mRNA (PMID 17942748)
- [Tetrachlorodibenzodioxin co-treated with the compound] results in increased expression of MEGF6 mRNA (PMID 17942748)
- [Ibuprofen co-treated with hydroxyibuprofen co-treated with Diclofenac co-treated with the compound] results in decreased expression of MEIG1 mRNA (PMID 37844793)
- [Tetrachlorodibenzodioxin co-treated with the compound] results in increased expression of MELK mRNA (PMID 17942748)
- [Tetrachlorodibenzodioxin co-treated with the compound] results in increased expression of MEN1 mRNA (PMID 17942748)
- [Tetrachlorodibenzodioxin co-treated with the compound] results in increased expression of MEOX1 mRNA (PMID 17942748)
- [Tetrachlorodibenzodioxin co-treated with the compound] results in increased expression of MESP2 mRNA (PMID 17942748)
- [Tetrachlorodibenzodioxin co-treated with the compound] results in increased expression of MEST mRNA (PMID 17942748)
- [Tetrachlorodibenzodioxin co-treated with the compound] results in increased expression of METAP1D mRNA (PMID 17942748)
- [Tetrachlorodibenzodioxin co-treated with the compound] results in increased expression of METAP2 mRNA (PMID 17942748)
- [Tetrachlorodibenzodioxin co-treated with the compound] results in increased expression of METTL1 mRNA (PMID 17942748)
- [Tetrachlorodibenzodioxin co-treated with the compound] results in increased expression of MFAP2 mRNA (PMID 17942748)
- [Tetrachlorodibenzodioxin co-treated with the compound] results in increased expression of MFAP3 mRNA (PMID 17942748)
- [Tetrachlorodibenzodioxin co-treated with the compound] results in increased expression of MFAP4 mRNA (PMID 17942748)
- [Tetrachlorodibenzodioxin co-treated with the compound] results in decreased expression of MGAT1 mRNA (PMID 17942748)
- [Tetrachlorodibenzodioxin co-treated with the compound] results in increased expression of MGAT2 mRNA (PMID 17942748)
- [Tetrachlorodibenzodioxin co-treated with the compound] results in increased expression of MGLL mRNA (PMID 17942748)
- [Tetrachlorodibenzodioxin co-treated with the compound] results in decreased expression of MGST1 mRNA (PMID 17942748)
- [Tetrachlorodibenzodioxin co-treated with the compound] results in increased expression of MGST3 mRNA (PMID 17942748)
- [Tetrachlorodibenzodioxin co-treated with the compound] results in increased expression of MIA2 mRNA (PMID 17942748)
- [Tetrachlorodibenzodioxin co-treated with the compound] results in increased expression of MICAL1 mRNA (PMID 17942748)
- [Tetrachlorodibenzodioxin co-treated with the compound] results in increased expression of MID1 mRNA (PMID 17942748)
- [Tetrachlorodibenzodioxin co-treated with the compound] results in increased expression of MIDN mRNA (PMID 17942748)
- [Tetrachlorodibenzodioxin co-treated with the compound] results in increased expression of MIF mRNA (PMID 17942748)
- [Tetrachlorodibenzodioxin co-treated with the compound] results in increased expression of MINPP1 mRNA (PMID 17942748)
- [Tetrachlorodibenzodioxin co-treated with the compound] results in increased expression of MKRN2 mRNA (PMID 17942748)
- [Tetrachlorodibenzodioxin co-treated with the compound] results in increased expression of MLC1 mRNA (PMID 17942748)
- [Tetrachlorodibenzodioxin co-treated with the compound] results in increased expression of MLX mRNA (PMID 17942748)
- [Tetrachlorodibenzodioxin co-treated with the compound] results in increased expression of MMD mRNA (PMID 17942748)
- [Tetrachlorodibenzodioxin co-treated with the compound] results in increased expression of MMD2 mRNA (PMID 17942748)
- [Tetrachlorodibenzodioxin co-treated with the compound] results in increased expression of MMEL1 mRNA (PMID 17942748)
- [Tetrachlorodibenzodioxin co-treated with the compound] results in increased expression of MMP23 mRNA (PMID 17942748)
- [Tetrachlorodibenzodioxin co-treated with the compound] results in increased expression of MMP3 mRNA (PMID 17942748)
- [Tetrachlorodibenzodioxin co-treated with the compound] results in increased expression of MMP9 mRNA (PMID 17942748)
- [Tetrachlorodibenzodioxin co-treated with the compound] results in increased expression of MMRN2 mRNA (PMID 17942748)
- [Tetrachlorodibenzodioxin co-treated with the compound] results in increased expression of MMUT mRNA (PMID 17942748)
- [Tetrachlorodibenzodioxin co-treated with the compound] results in increased expression of MOGAT1 mRNA (PMID 17942748)
- [Tetrachlorodibenzodioxin co-treated with the compound] results in increased expression of MOGS mRNA (PMID 17942748)
- [Tetrachlorodibenzodioxin co-treated with the compound] results in increased expression of MORF4L1 mRNA (PMID 17942748)
- [Tetrachlorodibenzodioxin co-treated with the compound] results in increased expression of MORF4L2 mRNA (PMID 17942748)
- [Tetrachlorodibenzodioxin co-treated with the compound] results in increased expression of MOV10L1 mRNA (PMID 17942748)
- [Tetrachlorodibenzodioxin co-treated with the compound] results in increased expression of MPG mRNA (PMID 17942748)
- [Tetrachlorodibenzodioxin co-treated with the compound] results in increased expression of MPHOSPH10 mRNA (PMID 17942748)
- [Tetrachlorodibenzodioxin co-treated with the compound] results in increased expression of MPHOSPH6 mRNA (PMID 17942748)
- [Tetrachlorodibenzodioxin co-treated with the compound] results in increased expression of MPPE1 mRNA (PMID 17942748)
- [Tetrachlorodibenzodioxin co-treated with the compound] results in increased expression of MPV17L mRNA (PMID 17942748)
- [Tetrachlorodibenzodioxin co-treated with the compound] results in increased expression of MRAS mRNA (PMID 17942748)
- [Tetrachlorodibenzodioxin co-treated with the compound] results in increased expression of MRC1 mRNA (PMID 17942748)
- [Tetrachlorodibenzodioxin co-treated with the compound] results in increased expression of MRPL11 mRNA (PMID 17942748)
- [Tetrachlorodibenzodioxin co-treated with the compound] results in increased expression of MRPL12 mRNA (PMID 17942748)
- [Tetrachlorodibenzodioxin co-treated with the compound] results in increased expression of MRPL13 mRNA (PMID 17942748)
- [Ibuprofen co-treated with hydroxyibuprofen co-treated with Diclofenac co-treated with the compound] results in decreased expression of MRPL15 mRNA (PMID 37844793)
- [Tetrachlorodibenzodioxin co-treated with the compound] results in increased expression of MRPL15 mRNA (PMID 17942748)
- [Tetrachlorodibenzodioxin co-treated with the compound] results in increased expression of MRPL17 mRNA (PMID 17942748)
- [Tetrachlorodibenzodioxin co-treated with the compound] results in increased expression of MRPL19 mRNA (PMID 17942748)
- [Tetrachlorodibenzodioxin co-treated with the compound] results in increased expression of MRPL2 mRNA (PMID 17942748)
- [Ibuprofen co-treated with hydroxyibuprofen co-treated with Diclofenac co-treated with the compound] results in decreased expression of MRPL20 mRNA (PMID 37844793)
- [Tetrachlorodibenzodioxin co-treated with the compound] results in increased expression of MRPL28 mRNA (PMID 17942748)
- [Tetrachlorodibenzodioxin co-treated with the compound] results in increased expression of MRPL3 mRNA (PMID 17942748)
- [Ibuprofen co-treated with hydroxyibuprofen co-treated with Diclofenac co-treated with the compound] results in decreased expression of MRPL32 mRNA (PMID 37844793)
- [Tetrachlorodibenzodioxin co-treated with the compound] results in increased expression of MRPL33 mRNA (PMID 17942748)
- [Tetrachlorodibenzodioxin co-treated with the compound] results in increased expression of MRPL35 mRNA (PMID 17942748)
- [Ibuprofen co-treated with hydroxyibuprofen co-treated with Diclofenac co-treated with the compound] results in decreased expression of MRPL36 mRNA (PMID 37844793)
- [Tetrachlorodibenzodioxin co-treated with the compound] results in increased expression of MRPL36 mRNA (PMID 17942748)
- [Tetrachlorodibenzodioxin co-treated with the compound] results in increased expression of MRPL39 mRNA (PMID 17942748)
- [Tetrachlorodibenzodioxin co-treated with the compound] results in increased expression of MRPL4 mRNA (PMID 17942748)
- [Tetrachlorodibenzodioxin co-treated with the compound] results in increased expression of MRPL45 mRNA (PMID 17942748)
- [Tetrachlorodibenzodioxin co-treated with the compound] results in increased expression of MRPL49 mRNA (PMID 17942748)
- [Tetrachlorodibenzodioxin co-treated with the compound] results in increased expression of MRPL51 mRNA (PMID 17942748)
- [Ibuprofen co-treated with hydroxyibuprofen co-treated with Diclofenac co-treated with the compound] results in decreased expression of MRPL52 mRNA (PMID 37844793)
- [Tetrachlorodibenzodioxin co-treated with the compound] results in increased expression of MRPL53 mRNA (PMID 17942748)
- [Ibuprofen co-treated with hydroxyibuprofen co-treated with Diclofenac co-treated with the compound] results in decreased expression of MRPL54 mRNA (PMID 37844793)
- [Ibuprofen co-treated with hydroxyibuprofen co-treated with Diclofenac co-treated with the compound] results in decreased expression of MRPL57 mRNA (PMID 37844793)
- [Tetrachlorodibenzodioxin co-treated with the compound] results in increased expression of MRPL58 mRNA (PMID 17942748)
- [Ibuprofen co-treated with hydroxyibuprofen co-treated with Diclofenac co-treated with the compound] results in decreased expression of MRPS11 mRNA (PMID 37844793)
- [Tetrachlorodibenzodioxin co-treated with the compound] results in increased expression of MRPS12 mRNA (PMID 17942748)
- [Ibuprofen co-treated with hydroxyibuprofen co-treated with Diclofenac co-treated with the compound] results in decreased expression of MRPS14 mRNA (PMID 37844793)
- [Tetrachlorodibenzodioxin co-treated with the compound] results in increased expression of MRPS15 mRNA (PMID 17942748)
- [Ibuprofen co-treated with hydroxyibuprofen co-treated with Diclofenac co-treated with the compound] results in decreased expression of MRPS16 mRNA (PMID 37844793)
- [Tetrachlorodibenzodioxin co-treated with the compound] results in increased expression of MRPS17 mRNA (PMID 17942748)
- [Tetrachlorodibenzodioxin co-treated with the compound] results in increased expression of MRPS18A mRNA (PMID 17942748)
- [Ibuprofen co-treated with hydroxyibuprofen co-treated with Diclofenac co-treated with the compound] results in decreased expression of MRPS18C mRNA (PMID 37844793)
- [Tetrachlorodibenzodioxin co-treated with the compound] results in increased expression of MRPS21 mRNA (PMID 17942748)
- [Ibuprofen co-treated with hydroxyibuprofen co-treated with Diclofenac co-treated with the compound] results in decreased expression of MRPS22 mRNA (PMID 37844793)
- [Tetrachlorodibenzodioxin co-treated with the compound] results in increased expression of MRPS23 mRNA (PMID 17942748)
- [Tetrachlorodibenzodioxin co-treated with the compound] results in increased expression of MRPS24 mRNA (PMID 17942748)
- [Tetrachlorodibenzodioxin co-treated with the compound] results in increased expression of MRPS25 mRNA (PMID 17942748)
- [Ibuprofen co-treated with hydroxyibuprofen co-treated with Diclofenac co-treated with the compound] results in decreased expression of MRPS33 mRNA (PMID 37844793)
- [Tetrachlorodibenzodioxin co-treated with the compound] results in increased expression of MRPS33 mRNA (PMID 17942748)
- [Tetrachlorodibenzodioxin co-treated with the compound] results in increased expression of MRPS35 mRNA (PMID 17942748)
- [Tetrachlorodibenzodioxin co-treated with the compound] results in increased expression of MRPS5 mRNA (PMID 17942748)
- [Tetrachlorodibenzodioxin co-treated with the compound] results in increased expression of MS4A6D mRNA (PMID 17942748)
- [Tetrachlorodibenzodioxin co-treated with the compound] results in increased expression of MSC mRNA (PMID 17942748)
- [Tetrachlorodibenzodioxin co-treated with the compound] results in increased expression of MSH6 mRNA (PMID 17942748)
- [Tetrachlorodibenzodioxin co-treated with the compound] results in increased expression of MSL3 mRNA (PMID 17942748)
- [Tetrachlorodibenzodioxin co-treated with the compound] results in increased expression of MSMO1 mRNA (PMID 17942748)
- [Tetrachlorodibenzodioxin co-treated with the compound] results in increased expression of MSR1 mRNA (PMID 17942748)
- [Tetrachlorodibenzodioxin co-treated with the compound] results in increased expression of MSRA mRNA (PMID 17942748)
- [Tetrachlorodibenzodioxin co-treated with the compound] results in increased expression of MSRB2 mRNA (PMID 17942748)
- [Tetrachlorodibenzodioxin co-treated with the compound] results in increased expression of MSX2 mRNA (PMID 17942748)
- [Tetrachlorodibenzodioxin co-treated with the compound] results in increased expression of MT2 mRNA (PMID 17942748)
- [Tetrachlorodibenzodioxin co-treated with the compound] results in increased expression of MTAP mRNA (PMID 17942748)
- [Tetrachlorodibenzodioxin co-treated with the compound] results in increased expression of MTCH2 mRNA (PMID 17942748)

Compound: Ethinyl Estradiol (MeSH D004997)
